Pathway: CTP biosynthesis via de novo pathway
Organism: Nitratiruptor sp. (strain SB155-2)

Class: Pyrimidine metabolism

Sub-pathway: UDP from UMP (UMPK route)
Step 1 of 1: Uridylate kinase, gene pyrH (NIS_0758), UniProt A6Q311, EC 2.7.4.22
  UMP + ATP = UDP + ADP [RHEA:24400]
  Regulation: Inhibited by UTP.
  Location: Cytoplasm
  Evidence for the pathway: by sequence model
